Possible mechanisms releasing mitochondrial components into the circulation
Mitochondrial-Derived Vesicles as Candidate Biomarkers in Parkinson’s Disease: Rationale, Design and Methods of the EXosomes in PArkiNson Disease (EXPAND) Study. Anna Picca, et al. Int J Mol Sci. 2019 May;20(10):2373. PMC6566801, F2

Schematic representation of possible mechanisms releasing mitochondrial components into the circulation. Dysfunctional but not yet depolarised mitochondria are targeted to degradation by serine/threonine-protein kinase PTEN-induced putative kinase 1 (PINK1) and Parkin. This priming process may also assist in the generation of mitochondrial-derived vesicles (MDVs). MDVs reach out the endolysosomal system and form multivesicular bodies (MVBs) that are unloaded outside the cell as exosomes. Impairment of mitochondrial quality control processes may also lead to accumulation of intracellular oxidised components that can be released as damage-associated molecular patterns (DAMPs) following a vesicle-free pathway. In particular, damaged mitochondrial transcription factor A (TFAM)-bound (green circles) or unbound (red circles) mitochondrial DNA (mtDNA) particles can be released as DAMPs. These molecules are pro-inflammatory and can activate three distinct signalling routes via interaction with (1) toll-like receptors (TLRs), (2) nucleotide-binding oligomerisation domain (NOD)-like receptor family pyrin domain containing 3 (NLRP3) inflammasome and (3) cytosolic cyclic GMP-AMP synthase (cGAS)-stimulator of interferon genes (STING) DNA-sensing system. IFN, interferon; IL, interleukin; IRF-1, interferon regulatory factor 1; NF-κB, nuclear factor κB; OPA1, optic atrophy 1; ROS, reactive oxygen species; TBK1, TANK-binding kinase 1; TNF-α, tumour necrosis factor alpha.

Possible Homo sapiens genes, matched automatically to the figure's text: PINK1, OPA1, NLRP3, TLR9, TBK1, CGAS, IL6, IFNA1, IL18
